Type: small molecule
Organism: Homo sapiens

Curated causal relations that act on it:
1. INPP5B (Type II inositol 1,4,5-trisphosphate 5-phosphatase) down-regulates the quantity of [this small molecule] by chemical modification.
  Evidence (PMID 33722976; Homo sapiens): We report that Rab5 acts at the plasma membrane, downstream of ruffling, to promote macropinosome sealing and scission. Rab5 is recruited to plasmalemmal circular ruffles before macropinosome closure. Rab5 effectors Inpp5b, OCRL and APPL1 localize to macropinocytic cups and vesicles, and are required for macropinosome sealing. The mammalian 5-phosphatases Inpp5b and OCRL, which can degrade PtdIns(4,5)P2, are both Rab5-associating effectors implicated in endocytosis and macropinocytosis
2. OCRL (Inositol polyphosphate 5-phosphatase OCRL) down-regulates the quantity of [this small molecule] by chemical modification.
  Evidence (PMID 33722976; Homo sapiens): We report that Rab5 acts at the plasma membrane, downstream of ruffling, to promote macropinosome sealing and scission. Rab5 is recruited to plasmalemmal circular ruffles before macropinosome closure. The mammalian 5-phosphatases Inpp5b and OCRL, which can degrade PtdIns(4,5)P2, are both Rab5-associating effectors implicated in endocytosis and macropinocytosis. These observations raised the possibility that PtdIns(4,5)P2 depletion is in fact required for the completion of macropinocytosis or to prevent macropinosome back-fusion with the plasmalemma.
3. PLCG2 (1-phosphatidylinositol 4,5-bisphosphate phosphodiesterase gamma-2) down-regulates the quantity of [this small molecule] by chemical modification.
  Evidence (PMID 23000145; Homo sapiens): Upon stimulation with various immune receptors, PLCγ2 cleaves the membrane-bound phospholipid phosphatidyl inositol-4, 5-biphosphate (PIP2) into the second messenger molecules inositol-1,4,5-trisphosphate (IP3) and diacylglycerol (DAG).

Regulated entity: 1-phosphatidyl-1D-myo-inositol 4,5-bisphosphate
Identifier: CHEBI:18348